MNXR165806: D-lactate dehydrogenase (cytochrome c-553)

Reaction: 2 Fe(II)-[cytochrome c553] + pyruvate = 2 Fe(III)-[cytochrome c553] + (R)-lactate
Not balanced or not checked.
Compounds:
- Fe(II)-[cytochrome c553] (MNXM1090121; rheaG:10433)
- pyruvate (MNXM23; chebi:15361), C3H3O3, charge -1, SMILES CC(=O)C(=O)[O-]
- Fe(III)-[cytochrome c553] (MNXM1090122; rheaG:10434)
- (R)-lactate (MNXM1371362; chebi:16004), C3H5O3, charge -1, SMILES C[C@@H](O)C(=O)[O-]
EC numbers: 1.1.2.5 (D-lactate dehydrogenase (cytochrome c-553))

The same reaction in each source database:
- Rhea 16465: 2 Fe(III)-[cytochrome c553] + (R)-lactate = 2 Fe(II)-[cytochrome c553] + pyruvate + 2 H(+)
